Organism: Homo sapiens

Complexes listed under this subunit:
- [this subunit] x2 [PDB; PDB:8dzm, PDB:8e0h, PDB:2gao, PDB:8dzt, PDB:8dzn, PDB:8dzo]

Subunit: SAR1A